MNXR185875: reaction in the MetaNetX namespace

Reaction: Reduced flavin (MNXM728242) + O2 (MNXM735438) + ursolic alehyde (MNXM97620) = Flavin (MNXM729101) + ursolic acid (MNXM88617) + H2O (WATER)
Not balanced or not checked.

The same reaction in each source database:
- ModelSEED rxn44683: O2 + Reduced flavin + ursolic aldehyde = H2O + 2 H+ + Ursolic acid + Flavin
